Protein: Sstr3 (somatostatin receptor 3)
Organism: Mus musculus
Source: PhosphoSitePlus regulatory sites
Protein type: GPCR, family 1; Membrane protein, integral; Membrane protein, multi-pass; Receptor, GPCR
UniProt: P30935

Modified sites with a known effect (1):
- T357 phosphorylation: GSGPPEKtEEEEDEE | function: intracellular localization | note: SST binds to SSTR3 3 on the ciliary membrane and may lead to phosphorylation of residue T357, which facilitates ?-arrestin 2 ciliary localization | PMID 26503786
